MNXR180044: V0004

Reaction: chlorophyll a = C05306_biomass
Not balanced or not checked.

The same reaction in each source database:
- ModelSEED rxn31740 (V0004): Chlorophyll a = C05306_biomass
